Phosphatidylethanolamine biosynthesis in Rhodopseudomonas palustris (strain BisA53)

Class: Phospholipid metabolism

Sub-pathway: phosphatidylethanolamine from CDP-diacylglycerol
Step 2 of 2: Phosphatidylserine decarboxylase proenzyme, gene psd (RPE_2008), UniProt Q07Q32, EC 4.1.1.65
  a 1,2-diacyl-sn-glycero-3-phospho-L-serine + H(+) = a 1,2-diacyl-sn-glycero-3-phosphoethanolamine + CO2 [RHEA:20828]
  Cofactors: pyruvate
  Location: Cell membrane; Peripheral membrane protein
  Function: Catalyzes the formation of phosphatidylethanolamine (PtdEtn) from phosphatidylserine (PtdSer).
  Evidence for the pathway: by sequence model
